Caption: Synthesis pathways for propionic acid from glycerol, glucose, and lactate in Propionibacterium. The biosynthetic pathway from glycerol to propionic acid proceeds from glycerol to dihydroxyacetone (DHA) to dihydroxyacetone phosphate (DHAP) to phosphoenolpyruvate to pyruvate and oxaloacetate and from oxaloacetate to malate, fumarate, succinate, succinyl coenzyme A (CoA), methylmalonyl CoA, propionyl CoA, and propionate (see arrows). Acetate is the main byproduct in propionic acid production. Gray color indicates the biosynthetic pathway from glycerol to propionic acid.
Paper: Development of a Propionibacterium-Escherichia coli Shuttle Vector for Metabolic Engineering of Propionibacterium jensenii, an Efficient Producer of Propionic Acid. Xin Zhuge, et al. Appl Environ Microbiol. 2013 Aug;79(15):4595-4602. PMC3719524, Fig 4
Pathway figure: Synthesis pathways for propionic acid from glycerol, glucose, and lactate in Propionibacterium
